Class: transporter

Ligands:
Approved drug: bumetanide (inhibitor, inhibition, non-selective; pIC50 6.5; human; PMID 11882915)
Approved drug: furosemide (inhibitor, inhibition, non-selective; pIC50 5.2; human; PMID 11882915)
piretanide (inhibitor, inhibition, non-selective; pIC50 6.0; human; PMID 11882915)

Target: Kidney-specific Na-K-Cl symporter
Family: SLC12 family of cation-coupled chloride transporters
Genes: human SLC12A1; mouse Slc12a1; rat Slc12a1